a globoside GalGb4Cer (d18:1(4E)) + CMP-N-acetyl-beta-neuraminate = a globoside MSGG (d18:1(4E)) + CMP + H(+)
Rhea reaction RHEA:77671

Left side:
- a globoside GalGb4Cer (d18:1(4E)) [β-D-Galp-(1→3)-β-D-GalpNAc-(1→3)-α-D-Galp-(1→4)-β-D-Galp-(1→4)-β-D-Glcp-(1↔1')-Cer]: CHEBI:62571; formula C51H89N2O28R, charge 0; SMILES [1*]C(=O)N[C@@H](CO[C@@H]1O[C@H](CO)[C@@H](O[C@@H]2O[C@H](CO)[C@H](O[C@H]3O[C@H](CO)[C@H](O)[C@H](O[C@@H]4O[C@H](CO)[C@H](O)[C@H](O[C@@H]5O[C@H](CO)[C@H](O)[C@H](O)[C@H]5O)[C@H]4NC(C)=O)[C@H]3O)[C@H](O)[C@H]2O)[C@H](O)[C@H]1O)[C@H](O)/C=C/CCCCCCCCCCCCC
- CMP-N-acetyl-beta-neuraminate [CMP-N-acetyl-β-neuraminate(2−)]: CHEBI:57812; formula C20H29N4O16P, charge -2; SMILES CC(=O)N[C@H]1[C@H]([C@H](O)[C@H](O)CO)O[C@](OP(=O)([O-])OC[C@H]2O[C@@H](n3ccc(N)nc3=O)[C@H](O)[C@@H]2O)(C(=O)[O-])C[C@@H]1O
Right side:
- a globoside MSGG (d18:1(4E)) [α-NeuAc-(2→3)-β-D-Gal-(1→3)-β-D-GalNAc-(1→3)-α-D-Gal-(1→4)-β-D-Gal-(1→4)-β-D-Glc-(1↔1')-N-acylsphingosine]: CHEBI:140718; formula C62H105N3O36R, charge -1; SMILES *C(=O)N[C@@H](CO[C@@H]1O[C@H](CO)[C@@H](O[C@@H]2O[C@H](CO)[C@H](O[C@H]3O[C@H](CO)[C@H](O)[C@H](O[C@@H]4O[C@H](CO)[C@H](O)[C@H](O[C@@H]5O[C@H](CO)[C@H](O)[C@H](O[C@]6(C(=O)[O-])C[C@H](O)[C@@H](NC(C)=O)[C@H]([C@H](O)[C@H](O)CO)O6)[C@H]5O)[C@H]4NC(C)=O)[C@H]3O)[C@H](O)[C@H]2O)[C@H](O)[C@H]1O)[C@H](O)/C=C/CCCCCCCCCCCCC
- CMP [cytidine 5'-monophosphate(2−)]: CHEBI:60377; formula C9H12N3O8P, charge -2; SMILES Nc1ccn([C@@H]2O[C@H](COP(=O)([O-])[O-])[C@@H](O)[C@H]2O)c(=O)n1
- H(+) [hydron]: CHEBI:15378; formula H, charge 1; SMILES [H+]
Reaction SMILES (left to right): [1*]C(=O)N[C@@H](CO[C@@H]1O[C@H](CO)[C@@H](O[C@@H]2O[C@H](CO)[C@H](O[C@H]3O[C@H](CO)[C@H](O)[C@H](O[C@@H]4O[C@H](CO)[C@H](O)[C@H](O[C@@H]5O[C@H](CO)[C@H](O)[C@H](O)[C@H]5O)[C@H]4NC(C)=O)[C@H]3O)[C@H](O)[C@H]2O)[C@H](O)[C@H]1O)[C@H](O)/C=C/CCCCCCCCCCCCC.[H][C@@]1([C@H](O)[C@H](O)CO)O[C@](OP(=O)([O-])OC[C@H]2O[C@@H](N3C=CC(N)=NC3=O)[C@H](O)[C@@H]2O)(C(=O)[O-])C[C@H](O)[C@H]1NC(C)=O>>*C(=O)N[C@@H](CO[C@@H]1O[C@H](CO)[C@@H](O[C@@H]2O[C@H](CO)[C@H](O[C@H]3O[C@H](CO)[C@H](O)[C@H](O[C@@H]4O[C@H](CO)[C@H](O)[C@H](O[C@@H]5O[C@H](CO)[C@H](O)[C@H](O[C@]6(C(=O)[O-])C[C@H](O)[C@@H](NC(C)=O)[C@]([H])([C@H](O)[C@H](O)CO)O6)[C@H]5O)[C@H]4NC(C)=O)[C@H]3O)[C@H](O)[C@H]2O)[C@H](O)[C@H]1O)[C@H](O)/C=C/CCCCCCCCCCCCC.NC1=NC(=O)N([C@@H]2O[C@H](COP(=O)([O-])[O-])[C@@H](O)[C@H]2O)C=C1.[H+]
Status: approved, chemically balanced.
Specific form of: a globoside GalGb4Cer + CMP-N-acetyl-beta-neuraminate = a globoside MSGG + CMP + H(+) (RHEA:65372)

Literature: PMID:12716912
